Fosphenytoin (Antiarrhythmic) Metabolism Pathway (SMP0000618, PW000594)

Organism: Homo sapiens
Category: Metabolite Pathway / Drug Metabolism

Summary:
This pathway illustrates the fosphenytoin targets involved in antiarrhythmic therapy. Contractile activity of cardiac myocytes is elicited via action potentials mediated by a number of ion channel proteins. During rest, or diastole, cells maintain a negative membrane potential; i.e. the inside the cell is negatively charged relative to the cells’ extracellular environment. Membrane ion pumps, such as the sodium-potassium ATPase and sodium-calcium exchanger (NCX), maintain low intracellular sodium (5 mM) and calcium (100 nM) concentrations and high intracellular potassium (140 mM) concentrations. Conversely, extracellular concentrations of sodium (140 mM) and calcium (1.8 mM) are relatively high and extracellular potassium concentrations are low (5 mM). At rest, the cardiac cell membrane is impermeable to sodium and calcium ions, but is permeable to potassium ions via inward rectifier potassium channels (I-K1), which allow an outward flow of potassium ions down their concentration gradient. The positive outflow of potassium ions aids in maintaining the negative intracellular electric potential. When cells reach a critical threshold potential, voltage-gated sodium channels (I-Na) open and the rapid influx of positive sodium ions into the cell occurs as the ions travel down their electrochemical gradient. This is known as the rapid depolarization or upstroke phase of the cardiac action potential. Sodium channels then close and rapidly activated potassium channels such as the voltage-gated transient outward delayed rectifying potassium channel (I-Kto) and the voltage-gated ultra rapid delayed rectifying potassium channel (I-Kur) open. These events make up the early repolarization phase during which potassium ions flow out of the cell and sodium ions are continually pumped out. During the next phase, known as the plateau phase, calcium L-type channels (I-CaL) open and the resulting influx of calcium ions roughly balances the outward flow of potassium channels. During the final repolarization phase, the voltage-gated rapid (I-Kr) and slow (I-Ks) delayed rectifying potassium channels open increasing the outflow of potassium ions and repolarizing the cell. The extra sodium and calcium ions that entered the cell during the action potential are extruded via sodium-potassium ATPases and NCX and intra- and extracellular ion concentrations are restored. In specialized pacemaker cells, gradual depolarization to threshold occurs via funny channels (I-f). Fosphenytoin, an antiepileptic drug that exhibits Class 1B antiarrhythmic effects, is a soluble pro-drug phosphate ester. It is rapidly absorbed intramuscularly and rapidly metabolized in the blood stream by plasma esterases to the active drug, phenytoin. Fosphenytoin was developed to replace parenteral phenytoin sodium for the treatment of epileptic seizures. Parenteral phenytoin sodium was originally prepared in 40% propylene glycol and 10% ethanol at pH 12. This formulation exhibited a range of toxic effects from severe irritation and pain at the injection site to occasional death from rapid injections. Although fosphenytoin is used to treat epileptic seizures, antiarrhythmic effects have also been observed. The active metabolite, phenytoin, preferentially binds to sodium channels (I-Na) in their inactive state. This causes a slight delay in the rapid depolarization phase of cardiac myocyte action potentials. In contrast to Class 1A antiarrhythmic drugs (e.g. quinidine) which prolong action potential duration, fosphenytoin and other Class 1B antiarrhythmics reduce the refractory period or action potential duration due to their membrane stabilizing effects. Phenytoin has been found to be beneficial in the treatment of atrial and ventricular arrhythmias.

Reactions and transport:
1. Fosphenytoin => Phenytoin

Regulation:
Inhibition (-): Phenytoin inhibition of Voltage-gated sodium channel; Phenytoin; Voltage-gated sodium channel (INa) (SNTA1, SNTB2, SCN5A, SNTB1) [Cell Membrane]

Linked pathways:
Phenytoin inhibition of Voltage-gated sodium channel

Proteins:
Beta-1-syntrophin (SNTB1, Q13884); Sodium channel protein type 5 subunit alpha (SCN5A, Q14524); Beta-2-syntrophin (SNTB2, Q13425); Alpha-1-syntrophin (SNTA1, Q13424)

Metabolites:
Fosphenytoin; Phenytoin

References:
PMID 17139288, PMID 12358675, PMID 12454206, PMID 19376164, PMID 8576247, PMID 11043403